Protein: Hand1 (heart and neural crest derivatives expressed 1)
Species: Mus musculus
Database: PhosphoSitePlus regulatory sites
Protein type: Cell development/differentiation; DNA-binding; Nucleolus; Transcription factor
UniProt: Q64279

Modified sites with a known effect (2):
- T107 phosphorylation: PKKERRRtESINSAF | domain HLH | function: intracellular localization; protein conformation | process: cell differentiation, altered | note: release from nucleolus, dimerization | PMID 17891141
- S109 phosphorylation: KERRRTEsINSAFAE | domain HLH | function: intracellular localization; protein conformation | process: cell differentiation, altered | note: release from nucleolus, dimerization | PMID 17891141
